MNXR204564: reaction in the MetaNetX namespace

Reaction: diglyceride (MNXM1560580) + R total 3 Coenzyme A (MNXM1563870) = triglyceride (MNXM1564104) + CoA (MNXM727276)
Not balanced or not checked.
Compounds:
- diglyceride (MNXM1560580; vmhM:dag_hs), C47H68O5, charge 0, SMILES CCC=CCC=CCC=CCC=CCC=CCC=CCCC(=O)OCC(CO)OC(=O)CCC=CCC=CCC=CCC=CCC=CCC=CCC
- R total 3 Coenzyme A (MNXM1563870; vmhM:Rtotal3coa), C22H31N7O17P3S*, charge -4, SMILES [*]C(=O)SCCNC(=O)CCNC(=O)[C@H](O)C(C)(C)COP(=O)([O-])OP(=O)([O-])OC[C@H]1O[C@@H](N2C=NC3=C(N)N=CN=C32)[C@H](O)[C@@H]1OP(=O)([O-])[O-]
- triglyceride (MNXM1564104; vmhM:tag_hs), C6H5O6*3, charge 0, SMILES [*]C(=O)OCC(COC([*])=O)OC([*])=O
- CoA (MNXM727276; chebi:57287), C21H32N7O16P3S, charge -4, SMILES CC(C)(COP(=O)([O-])OP(=O)([O-])OC[C@H]1O[C@@H](N2C=NC3=C2N=CN=C3N)[C@H](O)[C@@H]1OP(=O)([O-])[O-])[C@@H](O)C(=O)NCCC(=O)NCCS

The same reaction in each source database:
- VMH DGAT: R total 3 Coenzyme A + diglyceride => Coenzyme A + triglyceride
